# ybgA-phr

Organism: Escherichia coli K-12 MG1655
Source: RegulonDB 14.5
Location: 739001-740925, forward strand
Promoter sequences: the transcription start is the capital letter

Genes in order:
1. ybgA (b0707): DUF1722 domain-containing protein YbgA
2. phr (b0708): deoxyribodipyrimidine photolyase

Transcription units:
- ybgA, phr, from promoter ybgAp2 (sigma38), start -81 from ybgA, sequence cagctatggttagaaactacctgacgtcagtccttgcggggagcaggctttcgtaaatttGtcctgctacaacaggattaa. Strong evidence, PMID 7651327.
- ybgA, phr, from promoter ybgAp1 (sigma38), start -21 from ybgA, sequence gtcctgctacaacaggattaacttcacaaatatcatttctcaacgtctacacttactcctGtaaaccgctcaggagcagta; activated by ppGpp. Strong evidence, PMID 7651327.
- phr, from promoter phrp, start -86 from phr, sequence agttatcgccgtggcgagcaaccacttcttgcgccgctgatgcgtatcaaacactatatgGcgctttatcctgacgcctgg; repressed by LexA. Unrated evidence, PMID 7651327.
